Oocytes
Organism: Homo sapiens
Source: UniProt tissue, tissue

Members (29):
1. BNC1, BOK, ERCC6, EZH2, EZHIP, GPR173, H2BN1, IGF2BP1, IGF2BP2, MOS, NANOG, NANOS3, NLRP2, NLRP5, OOSP2, OPRD1, PADI6, PANX1, PATL2, PGBD3, SMIM20, SYCP2L, TUBB8, WEE2, YBX2, ZFP36L2, ZP1, ZP3, ZP4